Organism: Homo sapiens
Category: Metabolite Pathway / Drug Action

## Description
Enoxaparin is a low molecular weight heparin used to reduce cardiovascular events. Enoxaparin's action is antithrombin-dependent. The drug binds to antithrombin III to reduce thrombin inhibition in the plasma. The drug increases the inactivation of coagulation factors IXa, Xa and XIIa. This increases the antithrombin effects. Compared to unfractionated heparin, low molecular weight heparins have lower affinity for plasma proteins and therefore only few are protein bound. They also are not inactivated by platelet factor 4 and does not bind endothelial cells or macrophages thus are not degraded as fast. Therefore, low molecular weight heparins like Enoxaparin are more stable and predictable heparins.

## Proteins
Coagulation factor V (F5, P12259); Antithrombin-III (SERPINC1, P01008); Fibrinogen gamma chain (FGG, P02679); Coagulation factor VIII (F8, P00451); Coagulation factor IX (F9, P00740); Tissue factor (F3, P13726); Collagen alpha-1(I) chain (COL1A1, P02452); Plasminogen (PLG, P00747); Coagulation factor X (F10, P00742); Vitamin K epoxide reductase complex subunit 1 (VKORC1, Q9BQB6); Coagulation factor VII (F7, P08709); Coagulation factor XII (F12, P00748); Coagulation factor XIII A chain (F13A1, P00488); Precursors of Prothrombin and coagulation factors VII, IX, ad X (F2, P00734); Prothrombin and coagulation factors VII, IX and X (F2, P00734); Coagulation factor XI (F11, P03951); Prothrombin (F2, P00734); Plasma kallikrein (KLKB1, P03952); Tissue-type plasminogen activator (PLAT, P00750); Coagulation factor XIII B chain (F13B, P05160); Fibrinogen alpha chain (FGA, P02671); Fibrinogen beta chain (FGB, P02675); Vitamin K-dependent gamma-carboxylase (GGCX, P38435)

## Metabolites
Enoxaparin; Reduced Vitamin K (phylloquinone); Vitamin K1 2,3-epoxide

## Reactions
1. Coagulation factor V (F5) => Coagulation factor V (F5) (the change is not specified); catalysed by Prothrombin (F2); EC 3.4.21.5; in Extracellular Space
2. Coagulation factor VIII (F8) => Coagulation factor VIII (F8) (the change is not specified); catalysed by Prothrombin (F2); EC 3.4.21.5; in Extracellular Space
3. Coagulation factor X (F10) => Coagulation factor X (F10) (the change is not specified); catalysed by Tenase complex (F8, F9), Tissue factor:Coagulation factor VIIa (F7, F3); EC 3.4.21.22; in Extracellular Space
4. Prothrombin (F2) => Prothrombin (F2) (the change is not specified); in Extracellular Space
5. Coagulation factor XI (F11) => Coagulation factor XI (F11) (the change is not specified); catalysed by Coagulation factor XII (F12); EC 3.4.21.38
6. Coagulation factor IX (F9) => Coagulation factor IX (F9) (the change is not specified); catalysed by Coagulation factor XI (F11); EC 3.4.21.27; in Extracellular Space
7. Plasminogen (PLG) => Plasminogen (PLG) (the change is not specified); catalysed by Tissue-type plasminogen activator (PLAT); EC 3.4.21.68; in Extracellular Space
8. Fibrinogen (FGA, FGB, FGG) => Fibrin (loose) (FGA, FGB, FGG); catalysed by Prothrombin (F2); EC 3.4.21.5; in Extracellular Space
9. Fibrin (loose) (FGA, FGB, FGG) => Fibrin (mesh) (FGA, FGB, FGG); catalysed by Coagulation factor XIIIa (F13B, F13A1); EC 2.3.2.13; in Extracellular Space
10. Fibrin (mesh) (FGA, FGB, FGG) => Fibrin degradation products (FGA, FGB, FGG); catalysed by Plasminogen (PLG); EC 3.4.21.7; in Extracellular Space
11. Precursors of Prothrombin and coagulation factors VII, IX, ad X (F2) => Prothrombin and coagulation factors VII, IX and X (F2); catalysed by Vitamin K-dependent gamma-carboxylase (GGCX); EC 4.1.1.90; in Extracellular Space
12. Transport: Prothrombin and coagulation factors VII, IX and X (F2) => Prothrombin and coagulation factors VII, IX and X (F2)
13. Vitamin K1 2,3-epoxide => Reduced Vitamin K (phylloquinone); catalysed by Vitamin K epoxide reductase complex subunit 1 (VKORC1); EC 1.1.4.1
14. Reduced Vitamin K (phylloquinone) => Vitamin K1 2,3-epoxide; catalysed by Vitamin K-dependent gamma-carboxylase (GGCX); EC 4.1.1.90

## Regulation
Activation (+): Collagen alpha-1(I) chain (COL1A1) [Extracellular Space]; Coagulation factor XII (F12) [Extracellular Space]; XII activated to XIIa by Collagen
Activation (+): Coagulation factor XII (F12) [Extracellular Space]; XII activated to XIIa by Plasma kallikrein; Plasma kallikrein (KLKB1) [Extracellular Space]
Activation (+): Coagulation factor XII (F12) [Extracellular Space]; Plasma prekallikrein activated to Plasma kallikrein by XIIa; Plasma kallikrein (KLKB1) [Extracellular Space]; Plasma kallikrein (KLKB1)
Activation (+): Antithrombin-III (SERPINC1) [Extracellular Space]; Enoxaparin [Extracellular Space]; Enoxaparin activation of Antithrombin-III
Activation (+): Coagulation factor XIII B chain (F13B); Coagulation factor XIIIa (F13B, F13A1); Coagulation factor XIII A chain (F13A1); Coagulation factor XIII A and B activate to Coagulation factor XIIIa
Activation (+): Tissue factor:Coagulation factor VIIa (F7, F3); Coagulation factor VII (F7); Tissue factor (F3); Activate Coagulatin factor VII to VIIa by binding to Tissue Factor

## Linked pathways
XII activated to XIIa by Collagen; XII activated to XIIa by Plasma kallikrein; Plasma prekallikrein activated to Plasma kallikrein by XIIa; Activate Coagulatin factor VII to VIIa by binding to Tissue Factor; Coagulation factor XIII A and B activate to Coagulation factor XIIIa; Enoxaparin activation of Antithrombin-III

## References
PMID 18520712, PMID 12173205, PMID 16409308, PMID 28427508, PMID 6298709, PMID 6572945, PMID 8476848, PMID 2888762, PMID 15372022, PMID 3754331, PMID 9443882, PMID 2843432, PMID 2339700, PMID 3521732, PMID 11031105

Pathway: Enoxaparin. (SMP0000272, PW000294)